Organism: Homo sapiens

Complexes listed under this subunit:
1. HT_DM_Cluster237: [this subunit], DYRK1A, DYRK1B [Compleat; PMID 22036573]
2. HT_SC_Cluster311: [this subunit], DYRK1A, HIPK1, HIPK4, HIPK2, HIPK3, DYRK1B [Compleat]

Subunit: DCAF7